EC 1.3.98.B1: AdoMet-dependent heme synthase (BRENDA)
Reaction: Fe-coproporphyrin III + 2 S-adenosyl-L-methionine = protoheme + 2 CO2 + 2 5'-deoxyadenosine + 2 L-methionine
Class: Oxidoreductases > Acting on the CH-CH group of donors > With other, known, physiological acceptors
Synonyms: ahbD, SAM-dependent heme synthase